Drug: Stallimycin hydrochloride (USAN)
KEGG drug D05916
Also called: Herperal (TN)

[Properties]
Formula: C22H27N9O4. HCl
Exact mass: 517.1953
Mol weight: 517.97

[Efficacy]
Antibacterial

[Cross-references]
CAS: 6576-51-8
PubChem: 47207574
LigandBox: D05916
J-GLOBAL: J369.048B
